Relations of Homo sapiens TAS1R1 in Comparative Toxicogenomics Database, through Pathway Commons
Pathway Commons computed the links between genes from records about chemicals. Many just mean that two genes share a chemical or a treatment in the cited papers.

TAS1R1 controls expression of CDKN1A [PMID 33992720].
TAS1R1 has its expression controlled by ESR2 [PMID 20404318].
TAS1R1 has its state changed by AGL [PMID 24700805, 33992720]; AHR [PMID 8738555, 33992720]; DEK [PMID 28558019, 33992720]; ESR1 [PMID 31520823, 33992720]; FAM66C [PMID 33992720, 34418280]; FGF21 [PMID 15902306, 33992720]; G3BP1 [PMID 33992720, 35945655]; HNF1B [PMID 32623698, 33992720]; IGF1 [PMID 29330302, 33992720]; INS [PMID 3511099, 7956951, 8725009, 8895337, 9589670, 11162573 and 20 more]; KCND2 [PMID 33992720, 34418280]; LPL [PMID 20628023, 33992720]; MIR23B [PMID 33992720, 34418280]; NAT2 [PMID 33992720]; NR0B2 [PMID 22062806, 33992720]; NR1I2 [PMID 24204015, 26616219, 33992720]; NUPR1 [PMID 16822955, 33992720]; PKM [PMID 22574221, 33992720]; PON2 [PMID 16185677, 33992720]; PPARA [PMID 20404010, 33992720]; PPARG [PMID 32623698, 33992720]; RBP4 [PMID 31228551, 33992720]; RETN [PMID 14671216, 33992720]; RNASEL [PMID 24651439, 33992720]; SGK2 [PMID 24204015, 33992720].
TAS1R1 has its state changed by SLC2A1 [PMID 21265952, 23615963, 33992720]; SLC5A1 [PMID 23927891, 33992720]; TNF [PMID 7956951, 20943792, 33992720]; YWHAZ [PMID 33992720, 35945655].
TAS1R1 is affected by 17beta-estradiol [PMID 20404318, 31614463, 32145629]; Arsenic [PMID 25304211]; Glucose [PMID 33992720]; Licochalcone B [PMID 33647349]; Resveratrol [PMID 23557933]; aspartame [PMID 33992720]; benzo[a]pyrene [PMID 27901495]; crocidolite asbestos [PMID 17331233]; monosodium L-glutamate [PMID 25990784]; perfluorooctanoic acid [PMID 36326898]; valproic acid [PMID 29154799].
TAS1R1 is in a complex with TAS1R3.